A mathematical model

Component COMPUTE_CONCENTRATION_AND_VOLTAGE_DERIVATIVES
  values: Faraday = 96.5 coulomb per millimole, Temp = 310 kelvin, Rgas = 8.315 joule per mole kelvin, Acap = 0.0001534 cm2, Vmyo = 2.584e-05 uL, VJSR = 1.6e-07 uL, VNSR = 2.1e-06 uL, VSS = 1.2e-09 uL, Nai = 9.7983 mM, Ki = 125.559 mM, Cai = 8.60119e-05 mM, CaSS = 0.000142022 mM, CaJSR = 0.285224 mM, CaNSR = 0.285529 mM, V = -90.6576 mV, Ko = 4 mM, Nao = 138 mM, Cao = 2 mM
  RT_over_F = Rgas * Temp / Faraday
  C = Acap * 0.001
  a1 = C / (Vmyo * Faraday)
  a2 = C / (2 * VSS * Faraday)
  d(Nai)/dtime = (-(INa + INab + 3 * (INaCa + INaK) + IKv14_Na)) * a1
  d(Ki)/dtime = (-(IKr + IKs + IK1 + ICaK + i_Stim - 2 * INaK + IKv43 + IKv14_K)) * a1
  d(Cai)/dtime = beta_i * (Jxfer - Jup - Jtrpn - (ICab - 2 * INaCa + IpCa) * 0.5 * a1)
  d(CaSS)/dtime = beta_SS * (Jrel * VJSR / VSS - Jxfer * Vmyo / VSS - ICa * a2)
  d(CaJSR)/dtime = beta_JSR * (Jtr - Jrel)
  d(CaNSR)/dtime = Jup * Vmyo / VNSR - Jtr * VJSR / VNSR
  i_tot = INa + ICa + ICaK + IKr + IKs + IK1 + INaCa + INaK + Ito1 + IpCa + ICab + INab + i_Stim
  d(V)/dtime = -i_tot
Component I_stimulus
  values: stim_period = 1000 ms, stim_duration = 3 ms, stim_amplitude = -15 uA per uF, stim_offset = 0 ms
  past = floor(time / stim_period) * stim_period
  i_Stim = {stim_amplitude if time - past >= stim_offset and time - past <= stim_offset + stim_duration; otherwise 0}
Component COMPUTE_INTRACELLULAR_CALCIUM_FLUXES
  values: Kfb = 0.000168 mM, Nfb = 1.2, Krb = 3.29 mM, Nrb = 1, KSR = 1.2 mM, vmaxf = 7.48e-05 per ms, vmaxr = 0.000318 per ms, v1 = 1.8 per ms, tautr = 0.5747 ms, tauxfer = 26.7 ms
  fb = (Cai / Kfb)^Nfb
  rb = (CaNSR / Krb)^Nrb
  Jup = KSR * (vmaxf * fb - vmaxr * rb) / (1 + fb + rb)
  Jrel = v1 * (O1_RyR + O2_RyR) * (CaJSR - CaSS)
  Jtr = (CaNSR - CaJSR) / tautr
  Jxfer = (CaSS - Cai) / tauxfer
Component COMPUTE_Jtrpn_and_BUFFER_SCALE_FACTORS
  values: LTRPNtot = 0.07 mM, HTRPNtot = 0.14 mM, khtrpn_plus = 20 per mM per ms, khtrpn_minus = 6.6e-05 per ms, kltrpn_plus = 40 per mM per ms, kltrpn_minus = 0.04 per ms, CMDNtot = 0.05 mM, CSQNtot = 15 mM, EGTAtot = 0 mM, KmCMDN = 0.00238 mM, KmCSQN = 0.8 mM, KmEGTA = 0.00015 mM, LTRPNCa = 0.0804658, HTRPNCa = 0.977215
  dLTRPNCa = kltrpn_plus * Cai * (1 - LTRPNCa) - kltrpn_minus * LTRPNCa
  dHTRPNCa = khtrpn_plus * Cai * (1 - HTRPNCa) - khtrpn_minus * HTRPNCa
  d(LTRPNCa)/dtime = dLTRPNCa
  d(HTRPNCa)/dtime = dHTRPNCa
  Jtrpn = LTRPNtot * dLTRPNCa + HTRPNtot * dHTRPNCa
  beta_SS = 1 / (1 + CMDNtot * KmCMDN / (CaSS + KmCMDN)^2 + EGTAtot * KmEGTA / (CaSS + KmEGTA)^2)
  beta_JSR = 1 / (1 + CSQNtot * KmCSQN / (CaJSR + KmCSQN)^2)
  beta_i = 1 / (1 + CMDNtot * KmCMDN / (Cai + KmCMDN)^2 + EGTAtot * KmEGTA / (Cai + KmEGTA)^2)
Component COMPUTE_DERIVATIVES_OF_RyR_RECEPTOR_STATES
  values: kaplus = 0.01215 per uM4 per ms, kaminus = 0.576 per ms, kbplus = 0.00405 per uM3 per ms, kbminus = 1.93 per ms, kcplus = 0.1 per ms, kcminus = 0.0008 per ms, ncoop = 4, mcoop = 3, C1_RyR = 0.444804, O2_RyR = 3.97392e-09, C2_RyR = 0.554536, O1_RyR = 0.000660178
  dC1_RyR = (-kaplus) * (CaSS * 1000)^ncoop * C1_RyR + kaminus * O1_RyR
  dO2_RyR = kbplus * (CaSS * 1000)^mcoop * O1_RyR - kbminus * O2_RyR
  dC2_RyR = kcplus * O1_RyR - kcminus * C2_RyR
  dO1_RyR = -(dC1_RyR + dO2_RyR + dC2_RyR)
  d(C1_RyR)/dtime = dC1_RyR
  d(O2_RyR)/dtime = dO2_RyR
  d(C2_RyR)/dtime = dC2_RyR
  d(O1_RyR)/dtime = dO1_RyR
Component COMPUTE_DERIVATIVES_OF_LTYPE_CHANNEL_STATES
  values: fL = 0.3 per ms, gL = 4 per ms, bL = 2, aL = 2, C0 = 0.862193, C1 = 0.011414, C2 = 5.66633e-05, C3 = 1.25021e-07, C4 = 1.03443e-10, CCa0 = 0.119855, CCa1 = 0.00634679, CCa2 = 0.000126033, CCa3 = 1.11232e-06, CCa4 = 3.68132e-09, Open = 7.75798e-12, yCa = 0.999716
  alpha = 4 * 1.2 * 0.416 * exp(0.012 * (V - 35))
  beta = 4 * 0.45 * 0.049 * exp((-0.065) * (V - 22))
  alpha_prime = aL * alpha
  beta_prime = beta / bL
  gamma = 0.6 * 0.09233 * CaSS
  omega = 0.25 * 0.01
  C0_to_C1 = 4 * alpha
  C1_to_C2 = 3 * alpha
  C2_to_C3 = 2 * alpha
  C3_to_C4 = alpha
  CCa0_to_CCa1 = 4 * alpha_prime
  CCa1_to_CCa2 = 3 * alpha_prime
  CCa2_to_CCa3 = 2 * alpha_prime
  CCa3_to_CCa4 = alpha_prime
  C1_to_C0 = beta
  C2_to_C1 = 2 * beta
  C3_to_C2 = 3 * beta
  C4_to_C3 = 4 * beta
  CCa1_to_CCa0 = beta_prime
  CCa2_to_CCa1 = 2 * beta_prime
  CCa3_to_CCa2 = 3 * beta_prime
  CCa4_to_CCa3 = 4 * beta_prime
  C0_to_CCa0 = gamma
  C1_to_CCa1 = aL * C0_to_CCa0
  C2_to_CCa2 = aL * C1_to_CCa1
  C3_to_CCa3 = aL * C2_to_CCa2
  C4_to_CCa4 = aL * C3_to_CCa3
  CCa0_to_C0 = omega
  CCa1_to_C1 = CCa0_to_C0 / bL
  CCa2_to_C2 = CCa1_to_C1 / bL
  CCa3_to_C3 = CCa2_to_C2 / bL
  CCa4_to_C4 = CCa3_to_C3 / bL
  a1_C0 = (C0_to_C1 + C0_to_CCa0) * C0
  a2_C0 = C1_to_C0 * C1 + CCa0_to_C0 * CCa0
  d(C0)/dtime = a2_C0 - a1_C0
  a1_C1 = (C1_to_C0 + C1_to_C2 + C1_to_CCa1) * C1
  a2_C1 = C0_to_C1 * C0 + C2_to_C1 * C2 + CCa1_to_C1 * CCa1
  d(C1)/dtime = a2_C1 - a1_C1
  a1_C2 = (C2_to_C1 + C2_to_C3 + C2_to_CCa2) * C2
  a2_C2 = C1_to_C2 * C1 + C3_to_C2 * C3 + CCa2_to_C2 * CCa2
  d(C2)/dtime = a2_C2 - a1_C2
  a1_C3 = (C3_to_C2 + C3_to_C4 + C3_to_CCa3) * C3
  a2_C3 = C2_to_C3 * C2 + C4_to_C3 * C4 + CCa3_to_C3 * CCa3
  d(C3)/dtime = a2_C3 - a1_C3
  a1_C4 = (C4_to_C3 + fL + C4_to_CCa4) * C4
  a2_C4 = C3_to_C4 * C3 + gL * Open + CCa4_to_C4 * CCa4
  d(C4)/dtime = a2_C4 - a1_C4
  d(Open)/dtime = fL * C4 - gL * Open
  a1_Ca0 = (CCa0_to_CCa1 + CCa0_to_C0) * CCa0
  a2_Ca0 = CCa1_to_CCa0 * CCa1 + C0_to_CCa0 * C0
  d(CCa0)/dtime = a2_Ca0 - a1_Ca0
  a1_Ca1 = (CCa1_to_CCa0 + CCa1_to_CCa2 + CCa1_to_C1) * CCa1
  a2_Ca1 = CCa0_to_CCa1 * CCa0 + CCa2_to_CCa1 * CCa2 + C1_to_CCa1 * C1
  d(CCa1)/dtime = a2_Ca1 - a1_Ca1
  a1_Ca2 = (CCa2_to_CCa1 + CCa2_to_CCa3 + CCa2_to_C2) * CCa2
  a2_Ca2 = CCa1_to_CCa2 * CCa1 + CCa3_to_CCa2 * CCa3 + C2_to_CCa2 * C2
  d(CCa2)/dtime = a2_Ca2 - a1_Ca2
  a1_Ca3 = (CCa3_to_CCa2 + CCa3_to_CCa4 + CCa3_to_C3) * CCa3
  a2_Ca3 = CCa2_to_CCa3 * CCa2 + CCa4_to_CCa3 * CCa4 + C3_to_CCa3 * C3
  d(CCa3)/dtime = a2_Ca3 - a1_Ca3
  a1_Ca4 = (CCa4_to_CCa3 + CCa4_to_C4) * CCa4
  a2_Ca4 = CCa3_to_CCa4 * CCa3 + C4_to_CCa4 * C4
  d(CCa4)/dtime = a2_Ca4 - a1_Ca4
  a1_Cainf = 0.82
  yCa_inf = a1_Cainf / (1 + exp((V + 28.5) / 7.8)) + 1 - a1_Cainf
  tau_yCa = 1 / (0.00653 / (0.5 + exp(V / (-7.1))) + 0.00512 * exp(V / (-39.8)))
  d(yCa)/dtime = (yCa_inf - yCa) / tau_yCa
Component COMPUTE_DERIVATIVES_OF_Kv4_3_CHANNEL_STATES
  values: C0Kv43 = 0.951372, C1Kv43 = 0.0266829, C2Kv43 = 0.000280638, C3Kv43 = 1.31184e-06, OKv43 = 2.29956e-09, CI0Kv43 = 0.0151303, CI1Kv43 = 0.00544296, CI2Kv43 = 0.000991837, CI3Kv43 = 9.51439e-05, OIKv43 = 2.74268e-06, alphaa0Kv43 = 0.543708 per ms, aaKv43 = 0.028983 per mV, betaa0Kv43 = 0.080185 per ms, baKv43 = 0.0468437 per mV, alphai0Kv43 = 0.0498424 per ms, aiKv43 = 0.000373016 per mV, betai0Kv43 = 0.000819482 per ms, biKv43 = 5.374e-08 per mV, f1Kv43 = 1.8936, f2Kv43 = 14.2246, f3Kv43 = 158.574, f4Kv43 = 142.937, b1Kv43 = 6.77348, b2Kv43 = 15.6213, b3Kv43 = 28.7533, b4Kv43 = 524.576
  alpha_act43 = alphaa0Kv43 * exp(aaKv43 * V)
  beta_act43 = betaa0Kv43 * exp((-baKv43) * V)
  alpha_inact43 = alphai0Kv43 * exp((-aiKv43) * V)
  beta_inact43 = betai0Kv43 * exp(biKv43 * V)
  C0Kv43_to_C1Kv43 = 4 * alpha_act43
  C1Kv43_to_C2Kv43 = 3 * alpha_act43
  C2Kv43_to_C3Kv43 = 2 * alpha_act43
  C3Kv43_to_OKv43 = alpha_act43
  CI0Kv43_to_CI1Kv43 = 4 * b1Kv43 * alpha_act43
  CI1Kv43_to_CI2Kv43 = 3 * b2Kv43 * alpha_act43 / b1Kv43
  CI2Kv43_to_CI3Kv43 = 2 * b3Kv43 * alpha_act43 / b2Kv43
  CI3Kv43_to_OIKv43 = b4Kv43 * alpha_act43 / b3Kv43
  C1Kv43_to_C0Kv43 = beta_act43
  C2Kv43_to_C1Kv43 = 2 * beta_act43
  C3Kv43_to_C2Kv43 = 3 * beta_act43
  OKv43_to_C3Kv43 = 4 * beta_act43
  CI1Kv43_to_CI0Kv43 = beta_act43 / f1Kv43
  CI2Kv43_to_CI1Kv43 = 2 * f1Kv43 * beta_act43 / f2Kv43
  CI3Kv43_to_CI2Kv43 = 3 * f2Kv43 * beta_act43 / f3Kv43
  OIKv43_to_CI3Kv43 = 4 * f3Kv43 * beta_act43 / f4Kv43
  C0Kv43_to_CI0Kv43 = beta_inact43
  C1Kv43_to_CI1Kv43 = f1Kv43 * beta_inact43
  C2Kv43_to_CI2Kv43 = f2Kv43 * beta_inact43
  C3Kv43_to_CI3Kv43 = f3Kv43 * beta_inact43
  OKv43_to_OIKv43 = f4Kv43 * beta_inact43
  CI0Kv43_to_C0Kv43 = alpha_inact43
  CI1Kv43_to_C1Kv43 = alpha_inact43 / b1Kv43
  CI2Kv43_to_C2Kv43 = alpha_inact43 / b2Kv43
  CI3Kv43_to_C3Kv43 = alpha_inact43 / b3Kv43
  OIKv43_to_OKv43 = alpha_inact43 / b4Kv43
  a1_C043 = (C0Kv43_to_C1Kv43 + C0Kv43_to_CI0Kv43) * C0Kv43
  a2_C043 = C1Kv43_to_C0Kv43 * C1Kv43 + CI0Kv43_to_C0Kv43 * CI0Kv43
  d(C0Kv43)/dtime = a2_C043 - a1_C043
  a1_C143 = (C1Kv43_to_C2Kv43 + C1Kv43_to_C0Kv43 + C1Kv43_to_CI1Kv43) * C1Kv43
  a2_C143 = C2Kv43_to_C1Kv43 * C2Kv43 + CI1Kv43_to_C1Kv43 * CI1Kv43 + C0Kv43_to_C1Kv43 * C0Kv43
  d(C1Kv43)/dtime = a2_C143 - a1_C143
  a1_C243 = (C2Kv43_to_C3Kv43 + C2Kv43_to_C1Kv43 + C2Kv43_to_CI2Kv43) * C2Kv43
  a2_C243 = C3Kv43_to_C2Kv43 * C3Kv43 + CI2Kv43_to_C2Kv43 * CI2Kv43 + C1Kv43_to_C2Kv43 * C1Kv43
  d(C2Kv43)/dtime = a2_C243 - a1_C243
  a1_C343 = (C3Kv43_to_OKv43 + C3Kv43_to_C2Kv43 + C3Kv43_to_CI3Kv43) * C3Kv43
  a2_C343 = OKv43_to_C3Kv43 * OKv43 + CI3Kv43_to_C3Kv43 * CI3Kv43 + C2Kv43_to_C3Kv43 * C2Kv43
  d(C3Kv43)/dtime = a2_C343 - a1_C343
  a1_O43 = (OKv43_to_C3Kv43 + OKv43_to_OIKv43) * OKv43
  a2_O43 = C3Kv43_to_OKv43 * C3Kv43 + OIKv43_to_OKv43 * OIKv43
  d(OKv43)/dtime = a2_O43 - a1_O43
  a1_I043 = (CI0Kv43_to_C0Kv43 + CI0Kv43_to_CI1Kv43) * CI0Kv43
  a2_I043 = C0Kv43_to_CI0Kv43 * C0Kv43 + CI1Kv43_to_CI0Kv43 * CI1Kv43
  d(CI0Kv43)/dtime = a2_I043 - a1_I043
  a1_I143 = (CI1Kv43_to_CI2Kv43 + CI1Kv43_to_C1Kv43 + CI1Kv43_to_CI0Kv43) * CI1Kv43
  a2_I143 = CI2Kv43_to_CI1Kv43 * CI2Kv43 + C1Kv43_to_CI1Kv43 * C1Kv43 + CI0Kv43_to_CI1Kv43 * CI0Kv43
  d(CI1Kv43)/dtime = a2_I143 - a1_I143
  a1_I243 = (CI2Kv43_to_CI3Kv43 + CI2Kv43_to_C2Kv43 + CI2Kv43_to_CI1Kv43) * CI2Kv43
  a2_I243 = CI3Kv43_to_CI2Kv43 * CI3Kv43 + C2Kv43_to_CI2Kv43 * C2Kv43 + CI1Kv43_to_CI2Kv43 * CI1Kv43
  d(CI2Kv43)/dtime = a2_I243 - a1_I243
  a1_I343 = (CI3Kv43_to_OIKv43 + CI3Kv43_to_C3Kv43 + CI3Kv43_to_CI2Kv43) * CI3Kv43
  a2_I343 = OIKv43_to_CI3Kv43 * OIKv43 + C3Kv43_to_CI3Kv43 * C3Kv43 + CI2Kv43_to_CI3Kv43 * CI2Kv43
  d(CI3Kv43)/dtime = a2_I343 - a1_I343
  a1_OI43 = (OIKv43_to_OKv43 + OIKv43_to_CI3Kv43) * OIKv43
  a2_OI43 = OKv43_to_OIKv43 * OKv43 + CI3Kv43_to_OIKv43 * CI3Kv43
  d(OIKv43)/dtime = a2_OI43 - a1_OI43
Component COMPUTE_DERIVATIVES_OF_Kv1_4_CHANNEL_STATES
  values: f1Kv14 = 0.524651, f2Kv14 = 17.5189, f3Kv14 = 938.588, f4Kv14 = 54749.2, b1Kv14 = 1.00948, b2Kv14 = 1.17101, b3Kv14 = 0.639028, b4Kv14 = 2.12035, alphaa0Kv14 = 1.84002 per ms, aaKv14 = 0.00768548 per mV, betaa0Kv14 = 0.0108175 per ms, baKv14 = 0.0779338 per mV, alphai0Kv14 = 0.00305768 per ms, betai0Kv14 = 2.44936e-06 per ms, C0Kv14 = 0.59771, C1Kv14 = 0.173099, C2Kv14 = 0.0188107, C3Kv14 = 0.00091607, OKv14 = 1.97554e-05, CI0Kv14 = 0.0353908, CI1Kv14 = 0.00542882, CI2Kv14 = 0.0228786, CI3Kv14 = 0.032338, OIKv14 = 0.113408
  alpha_act14 = alphaa0Kv14 * exp(aaKv14 * V)
  beta_act14 = betaa0Kv14 * exp((-baKv14) * V)
  alpha_inact14 = alphai0Kv14
  beta_inact14 = betai0Kv14
  C0Kv14_to_C1Kv14 = 4 * alpha_act14
  C1Kv14_to_C2Kv14 = 3 * alpha_act14
  C2Kv14_to_C3Kv14 = 2 * alpha_act14
  C3Kv14_to_OKv14 = alpha_act14
  CI0Kv14_to_CI1Kv14 = 4 * b1Kv14 * alpha_act14
  CI1Kv14_to_CI2Kv14 = 3 * b2Kv14 * alpha_act14 / b1Kv14
  CI2Kv14_to_CI3Kv14 = 2 * b3Kv14 * alpha_act14 / b2Kv14
  CI3Kv14_to_OIKv14 = b4Kv14 * alpha_act14 / b3Kv14
  C1Kv14_to_C0Kv14 = beta_act14
  C2Kv14_to_C1Kv14 = 2 * beta_act14
  C3Kv14_to_C2Kv14 = 3 * beta_act14
  OKv14_to_C3Kv14 = 4 * beta_act14
  CI1Kv14_to_CI0Kv14 = beta_act14 / f1Kv14
  CI2Kv14_to_CI1Kv14 = 2 * f1Kv14 * beta_act14 / f2Kv14
  CI3Kv14_to_CI2Kv14 = 3 * f2Kv14 * beta_act14 / f3Kv14
  OIKv14_to_CI3Kv14 = 4 * f3Kv14 * beta_act14 / f4Kv14
  C0Kv14_to_CI0Kv14 = beta_inact14
  C1Kv14_to_CI1Kv14 = f1Kv14 * beta_inact14
  C2Kv14_to_CI2Kv14 = f2Kv14 * beta_inact14
  C3Kv14_to_CI3Kv14 = f3Kv14 * beta_inact14
  OKv14_to_OIKv14 = f4Kv14 * beta_inact14
  CI0Kv14_to_C0Kv14 = alpha_inact14
  CI1Kv14_to_C1Kv14 = alpha_inact14 / b1Kv14
  CI2Kv14_to_C2Kv14 = alpha_inact14 / b2Kv14
  CI3Kv14_to_C3Kv14 = alpha_inact14 / b3Kv14
  OIKv14_to_OKv14 = alpha_inact14 / b4Kv14
  a1_C0 = (C0Kv14_to_C1Kv14 + C0Kv14_to_CI0Kv14) * C0Kv14
  a2_C0 = C1Kv14_to_C0Kv14 * C1Kv14 + CI0Kv14_to_C0Kv14 * CI0Kv14
  d(C0Kv14)/dtime = a2_C0 - a1_C0
  a1_C1 = (C1Kv14_to_C2Kv14 + C1Kv14_to_C0Kv14 + C1Kv14_to_CI1Kv14) * C1Kv14
  a2_C1 = C2Kv14_to_C1Kv14 * C2Kv14 + CI1Kv14_to_C1Kv14 * CI1Kv14 + C0Kv14_to_C1Kv14 * C0Kv14
  d(C1Kv14)/dtime = a2_C1 - a1_C1
  a1_C2 = (C2Kv14_to_C3Kv14 + C2Kv14_to_C1Kv14 + C2Kv14_to_CI2Kv14) * C2Kv14
  a2_C2 = C3Kv14_to_C2Kv14 * C3Kv14 + CI2Kv14_to_C2Kv14 * CI2Kv14 + C1Kv14_to_C2Kv14 * C1Kv14
  d(C2Kv14)/dtime = a2_C2 - a1_C2
  a1_C3 = (C3Kv14_to_OKv14 + C3Kv14_to_C2Kv14 + C3Kv14_to_CI3Kv14) * C3Kv14
  a2_C3 = OKv14_to_C3Kv14 * OKv14 + CI3Kv14_to_C3Kv14 * CI3Kv14 + C2Kv14_to_C3Kv14 * C2Kv14
  d(C3Kv14)/dtime = a2_C3 - a1_C3
  a1_O = (OKv14_to_C3Kv14 + OKv14_to_OIKv14) * OKv14
  a2_O = C3Kv14_to_OKv14 * C3Kv14 + OIKv14_to_OKv14 * OIKv14
  d(OKv14)/dtime = a2_O - a1_O
  a1_CI0 = (CI0Kv14_to_C0Kv14 + CI0Kv14_to_CI1Kv14) * CI0Kv14
  a2_CI0 = C0Kv14_to_CI0Kv14 * C0Kv14 + CI1Kv14_to_CI0Kv14 * CI1Kv14
  d(CI0Kv14)/dtime = a2_CI0 - a1_CI0
  a1_CI1 = (CI1Kv14_to_CI2Kv14 + CI1Kv14_to_C1Kv14 + CI1Kv14_to_CI0Kv14) * CI1Kv14
  a2_CI1 = CI2Kv14_to_CI1Kv14 * CI2Kv14 + C1Kv14_to_CI1Kv14 * C1Kv14 + CI0Kv14_to_CI1Kv14 * CI0Kv14
  d(CI1Kv14)/dtime = a2_CI1 - a1_CI1
  a1_CI2 = (CI2Kv14_to_CI3Kv14 + CI2Kv14_to_C2Kv14 + CI2Kv14_to_CI1Kv14) * CI2Kv14
  a2_CI2 = CI3Kv14_to_CI2Kv14 * CI3Kv14 + C2Kv14_to_CI2Kv14 * C2Kv14 + CI1Kv14_to_CI2Kv14 * CI1Kv14
  d(CI2Kv14)/dtime = a2_CI2 - a1_CI2
  a1_CI3 = (CI3Kv14_to_OIKv14 + CI3Kv14_to_C3Kv14 + CI3Kv14_to_CI2Kv14) * CI3Kv14
  a2_CI3 = OIKv14_to_CI3Kv14 * OIKv14 + C3Kv14_to_CI3Kv14 * C3Kv14 + CI2Kv14_to_CI3Kv14 * CI2Kv14
  d(CI3Kv14)/dtime = a2_CI3 - a1_CI3
  a1_OI = (OIKv14_to_OKv14 + OIKv14_to_CI3Kv14) * OIKv14
  a2_OI = OKv14_to_OIKv14 * OKv14 + CI3Kv14_to_OIKv14 * CI3Kv14
  d(OIKv14)/dtime = a2_OI - a1_OI
Component COMPUTE_REVERSAL_POTENTIALS
  ENa = RT_over_F * ln(Nao / Nai)
  EK = RT_over_F * ln(Ko / Ki)
  a1 = Ko + 0.01833 * Nao
  a2 = Ki + 0.01833 * Nai
  EKs = RT_over_F * ln(a1 / a2)
  ECa = 0.5 * RT_over_F * ln(Cao / Cai)
Component COMPUTE_INa_IKr_IKs_Ito1_IK1_INab_IKp
  values: GKr = 0.0186 mS per uF, GKs = 0.0035 mS per uF, GK1 = 0.125305 mS per uF, GNa = 56.32 mS per uF, GNab = 0.001 mS per uF, KvScale = 0.872, Kv43Frac = 0.889
  PKv14 = (1 - Kv43Frac) * KvScale * 4.2986e-07
  GKv43 = Kv43Frac * KvScale * 0.1
  INa = GNa * (na6 + na7) * (V - ENa)
  fKo = sqrt(Ko / 4)
  IKr = GKr * fKo * OHerg * (V - EK)
  IKs = GKs * (O1ks + O2ks) * (V - EK)
  IKv43 = GKv43 * OKv43 * (V - EK)
  VF_over_RT = V / RT_over_F
  VFsq_over_RT = 1000 * Faraday * VF_over_RT
  a1_K = Ki * exp(VF_over_RT) - Ko
  a2 = exp(VF_over_RT) - 1
  IKv14_K = PKv14 * OKv14 * VFsq_over_RT * a1_K / a2
  a1_Na = Nai * exp(VF_over_RT) - Nao
  IKv14_Na = 0.02 * PKv14 * OKv14 * VFsq_over_RT * a1_Na / a2
  IKv14 = IKv14_K + IKv14_Na
  Ito1 = IKv43 + IKv14
  K1_inf = 1 / (0.94 + exp(1.26 / RT_over_F * (V - EK)))
  IK1 = GK1 * sqrt(Ko / 1) * K1_inf * (V - EK)
  INab = GNab * (V - ENa)
Component COMPUTE_INaK_INaCa_ICab_IpCa
  values: kNaCa = 0.44 uA per uF, KmNa = 87.5 mM, KmCa = 1.38 mM, ksat = 0.2, eta = 0.35, INaKmax = 2.387 uA per uF, KmNai = 20 mM, KmKo = 1.5 mM, IpCamax = 0.05 uA per uF, KmpCa = 0.0005 mM, GCab = 7.684e-05 mS per uF
  ICab = GCab * (V - ECa)
  IpCa = IpCamax * Cai / (KmpCa + Cai)
  VF_over_RT = V / RT_over_F
  sigma = (exp(Nao / 67.3) - 1) / 7
  a1_Na = 1 + 0.1245 * exp((-0.1) * VF_over_RT)
  a2_Na = 0.0365 * sigma * exp((-1.33) * VF_over_RT)
  fNaK = 1 / (a1_Na + a2_Na)
  a1_K = Ko / (Ko + KmKo)
  a2_K = 1 + (KmNai / Nai)^1.5
  INaK = INaKmax * fNaK * a1_K / a2_K
  a1_ncx = exp(eta * VF_over_RT) * Nai^3 * Cao
  a2_ncx = exp((eta - 1) * VF_over_RT) * Nao^3 * Cai
  a3_ncx = 1 + ksat * exp((eta - 1) * VF_over_RT)
  a4_ncx = KmCa + Cao
  a5_ncx = (KmNa^3 + Nao^3) / 5000
  INaCa = kNaCa * (a1_ncx - a2_ncx) / (a4_ncx * a3_ncx * a5_ncx)
Component COMPUTE_ICa_ICaK
  values: ICahalf = -0.265 uA per uF, Pscale = 7
  PK = Pscale * 4.574e-07
  PCa = Pscale * 0.0002469
  VF_over_RT = V / RT_over_F
  VFsq_over_RT = 1000 * Faraday * VF_over_RT
  a1_Ca = 0.001 * exp(2 * VF_over_RT) - Cao * 0.341
  a2_Ca = exp(2 * VF_over_RT) - 1
  ICamax = PCa * 4 * VFsq_over_RT * a1_Ca / a2_Ca
  ICa = ICamax * yCa * Open
  Icabar = {0 if ICamax >= 0; otherwise ICamax}
  PKprime = PK / (1 + Icabar / ICahalf)
  a1_K = Ki * exp(VF_over_RT) - Ko
  a2_K = exp(VF_over_RT) - 1
  ICaK = PKprime * Open * yCa * VFsq_over_RT * a1_K / a2_K
Component INa
  values: na1 = 0.143758, na2 = 0.0417776, na3 = 0.0045529, na4 = 0.000220521, na5 = 4.00527e-06, na6 = 1.57443e-08, na7 = 2.85661e-09, na8 = 0.474995, na9 = 0.270721, na10 = 0.0578612, na11 = 0.00549629, na12 = 0.000195787, na13 = 0.000417679, TNa = 294.16 kelvin
  FoverRT = 1 / RToverF
  KToverH = 1.381e-23 * TNa / 6.626e-31
  RTNa = Rgas * TNa
  RTNaF = Rgas * TNa / Faraday
  Temp_Scale = 1.38862
  alpha1 = Temp_Scale * KToverH * exp((-114007) / RTNa + 224.114 / Rgas + 0.286374 * V / RTNaF)
  beta1 = Temp_Scale * KToverH * exp((-272470) / RTNa + 708.146 / Rgas + (-2.28528) * V / RTNaF)
  gamma1 = Temp_Scale * KToverH * exp((-196337) / RTNa + 529.952 / Rgas + 2.78085 * V / RTNaF)
  Delta1 = Temp_Scale * KToverH * exp((-133690) / RTNa + 229.205 / Rgas + (-1.55804) * V / RTNaF)
  On = Temp_Scale * KToverH * exp((-62123.1) / RTNa + 39.295 / Rgas + 0.288816 * V / RTNaF)
  Of = Temp_Scale * KToverH * exp((-97657.8) / RTNa + 1.51 / Rgas + 0.0684862 * V / RTNaF)
  GammaGamma = Temp_Scale * KToverH * exp(116431 / RTNa + (-578.317) / Rgas + 0.764126 * V / RTNaF)
  DeltaDelta = Temp_Scale * KToverH * exp((-55700.7) / RTNa + (-130.639) / Rgas + (-3.64982) * V / RTNaF)
  epsilon = Temp_Scale * KToverH * exp((-85800.4) / RTNa + 70.078 / Rgas)
  omega_na = Temp_Scale * KToverH * exp((-121955) / RTNa + 225.175 / Rgas)
  rho = Temp_Scale * KToverH * exp((-147814) / RTNa + 338.915 / Rgas + 2.136 * V / RTNaF)
  mu = Temp_Scale * KToverH * exp((-121322) / RTNa + 193.265 / Rgas + (-1.7429) * V / RTNaF)
  Cn = Temp_Scale * KToverH * exp((-287913) / RTNa + 786.217 / Rgas)
  Cf = Temp_Scale * KToverH * exp((-59565.2) / RTNa + 0.00711 / Rgas)
  parameter_a = 1.40043
  k12 = 4 * alpha1
  k23 = 3 * alpha1
  k34 = 2 * alpha1
  k45 = alpha1
  k56 = gamma1
  k67 = epsilon
  k89 = k12 * parameter_a
  k910 = k23 * parameter_a
  k1011 = k34 * parameter_a
  k1112 = k45 * parameter_a
  k1213 = GammaGamma
  k57 = rho
  k21 = beta1
  k32 = 2 * beta1
  k43 = 3 * beta1
  k54 = 4 * beta1
  k65 = Delta1
  k76 = omega_na
  k98 = k21 / parameter_a
  k109 = k32 / parameter_a
  k1110 = k43 / parameter_a
  k1211 = k54 / parameter_a
  k1312 = DeltaDelta
  k75 = mu
  k81 = Cf
  k92 = k81 / parameter_a
  k103 = k92 / parameter_a
  k114 = k103 / parameter_a
  k125 = k114 / parameter_a
  k136 = Of
  k18 = Cn
  k29 = k18 * parameter_a
  k310 = k29 * parameter_a
  k411 = k310 * parameter_a
  k512 = k411 * parameter_a
  k613 = On
  d(na1)/dtime = (-(k18 + k12)) * na1 + k21 * na2 + k81 * na8
  d(na2)/dtime = k12 * na1 - (k21 + k23 + k29) * na2 + k32 * na3 + k92 * na9
  d(na3)/dtime = k23 * na2 - (k32 + k34 + k310) * na3 + k43 * na4 + k103 * na10
  d(na4)/dtime = k34 * na3 - (k43 + k45 + k411) * na4 + k54 * na5 + k114 * na11
  d(na5)/dtime = k45 * na4 - (k54 + k56 + k57 + k512) * na5 + k65 * na6 + k75 * na7 + k125 * na12
  d(na6)/dtime = k56 * na5 - (k65 + k67 + k613) * na6 + k76 * na7 + k136 * na13
  d(na7)/dtime = k57 * na5 + k67 * na6 - (k75 + k76) * na7
  d(na8)/dtime = k18 * na1 - (k81 + k89) * na8 + k98 * na9
  d(na9)/dtime = k29 * na2 + k89 * na8 - (k98 + k92 + k910) * na9 + k109 * na10
  d(na10)/dtime = k310 * na3 + k910 * na9 - (k1011 + k103 + k109) * na10 + k1110 * na11
  d(na11)/dtime = k411 * na4 + k1011 * na10 - (k1110 + k114 + k1112) * na11 + k1211 * na12
  d(na12)/dtime = k512 * na5 + k1112 * na11 - (k1211 + k125 + k1213) * na12 + k1312 * na13
  d(na13)/dtime = k613 * na6 + k1213 * na12 - (k1312 + k136) * na13
Component IKr
  values: T_Const_HERG = 5.32, A0_HERG = 0.0171476 per ms, B0_HERG = 0.0330461 per mV, A1_HERG = 0.0396933 per ms, B1_HERG = -0.0430605 per mV, A2_HERG = 0.0205745 per ms, B2_HERG = 0.0261741 per mV, A3_HERG = 0.00134367 per ms, B3_HERG = -0.0269139 per mV, A4_HERG = 0.106663 per ms, B4_HERG = 0.00568909 per mV, A5_HERG = 0.00646394 per ms, B5_HERG = -0.0453664 per mV, A6_HERG = 8.03937e-05 per ms, B6_HERG = 6.98089e-07 per mV, C1Herg = 0.996697, C2Herg = 0.000434088, C3Herg = 7.6341e-05, OHerg = 9.51179e-06, IHerg = 1.53335e-06
  C2H_to_C3H = T_Const_HERG * 0.0260836
  C3H_to_C2H = T_Const_HERG * 0.14833
  C1H_to_C2H = T_Const_HERG * A0_HERG * exp(B0_HERG * V)
  C2H_to_C1H = T_Const_HERG * A1_HERG * exp(B1_HERG * V)
  C3H_to_OH = T_Const_HERG * A2_HERG * exp(B2_HERG * V)
  OH_to_C3H = T_Const_HERG * A3_HERG * exp(B3_HERG * V)
  OH_to_IH = T_Const_HERG * A4_HERG * exp(B4_HERG * V)
  IH_to_OH = T_Const_HERG * A5_HERG * exp(B5_HERG * V)
  C3H_to_IH = T_Const_HERG * A6_HERG * exp(B6_HERG * V)
  IH_to_C3H = OH_to_C3H * IH_to_OH * C3H_to_IH / (C3H_to_OH * OH_to_IH)
  d(C1Herg)/dtime = C2H_to_C1H * C2Herg - C1H_to_C2H * C1Herg
  a1_C2 = C1H_to_C2H * C1Herg + C3H_to_C2H * C3Herg
  a2_C2 = (C2H_to_C1H + C2H_to_C3H) * C2Herg
  d(C2Herg)/dtime = a1_C2 - a2_C2
  a1_C3 = C2H_to_C3H * C2Herg + OH_to_C3H * OHerg + IH_to_C3H * IHerg
  a2_C3 = (C3H_to_IH + C3H_to_OH + C3H_to_C2H) * C3Herg
  d(C3Herg)/dtime = a1_C3 - a2_C3
  a1_O = C3H_to_OH * C3Herg + IH_to_OH * IHerg
  a2_O = (OH_to_C3H + OH_to_IH) * OHerg
  d(OHerg)/dtime = a1_O - a2_O
  a1_I = C3H_to_IH * C3Herg + OH_to_IH * OHerg
  a2_I = (IH_to_C3H + IH_to_OH) * IHerg
  d(IHerg)/dtime = a1_I - a2_I
Component IKs
  values: C0ks = 0.964561, C1ks = 0.0354261, O1ks = 2.49171e-07, O2ks = 1.29855e-05
  C0ks_C1ks = 0.00795601
  C1ks_O1ks = 0.0396672
  O1ks_O2ks = 0.00767254 * exp(0.0866295 * V)
  O1ks_C1ks = 0.00700807 * exp((-0.149998) * V)
  O2ks_O1ks = 0.00379738 * exp((-0.0142567) * V)
  C1ks_C0ks = 0.216256 * exp((-1.88912e-05) * V)
  d(C0ks)/dtime = (-C0ks_C1ks) * C0ks + C1ks_C0ks * C1ks
  d(C1ks)/dtime = C0ks_C1ks * C0ks - (C1ks_C0ks + C1ks_O1ks) * C1ks + O1ks_C1ks * O1ks
  d(O1ks)/dtime = C1ks_O1ks * C1ks - (O1ks_C1ks + O1ks_O2ks) * O1ks + O2ks_O1ks * O2ks
  d(O2ks)/dtime = O1ks_O2ks * O1ks - O2ks_O1ks * O2ks

This is A computational model of the human left-ventricular epicardial myocyte (CellML model, repository Biosimulant/models).

Publication: PMID 15345532

This CellML model runs in OpenCell and COR to reproduce the published results. The units have been checked and they are consistent.
ABSTRACT: A computational model of the human left-ventricular epicardial myocyte is presented. Models of each of the major ionic currents present in these cells are formulated and validated using experimental data obtained from studies of recombinant human ion channels and/or whole-cell recording from single myocytes isolated from human left-ventricular subepicardium. Continuous-time Markov chain models for the gating of the fast Na(+) current, transient outward current, rapid component of the delayed rectifier current, and the L-type calcium current are modified to represent human data at physiological temperature. A new model for the gating of the slow component of the delayed rectifier current is formulated and validated against experimental data. Properties of calcium handling and exchanger currents are altered to appropriately represent the dynamics of intracellular ion concentrations. The model is able to both reproduce and predict a wide range of behaviors observed experimentally including action potential morphology, ionic currents, intracellular calcium transients, frequency dependence of action-potential duration, Ca(2+)-frequency relations, and extrasystolic restitution/post-extrasystolic potentiation. The model therefore serves as a useful tool for investigating mechanisms of arrhythmia and consequences of drug-channel interactions in the human left-ventricular myocyte.
The original paper reference is cited below:
A computational model of the human left-ventricular epicardial myocyte, Vivek Iyer, Reza Mazhari and Raimond L. Winslow, 2004, Biophysical Journal, 87, 1507-1525. PubMed ID: 15345532